MNXR204874: reaction in the MetaNetX namespace

Reaction: ADP-alpha-D-glucose + phosphate = D-glucopyranose 1-phosphate + H(+) + ADP
Mass and charge balanced.
Compounds:
- ADP-alpha-D-glucose (MNXM1105977; chebi:57498), C16H23N5O15P2, charge -2, SMILES NC1=NC=NC2=C1N=CN2[C@@H]1O[C@H](COP(=O)([O-])OP(=O)([O-])O[C@H]2O[C@H](CO)[C@@H](O)[C@H](O)[C@H]2O)[C@@H](O)[C@H]1O
- phosphate (MNXM9; chebi:43474), HO4P, charge -2, SMILES [H]OP(=O)([O-])[O-]
- D-glucopyranose 1-phosphate (MNXM1364212; chebi:57629), C6H11O9P, charge -2, SMILES O=P([O-])([O-])OC1O[C@H](CO)[C@@H](O)[C@H](O)[C@H]1O
- H(+) (MNXM1; mnx:PROTON), H, charge 1, SMILES [H+]
- ADP (MNXM40333; chebi:456216), C10H12N5O10P2, charge -3, SMILES NC1=NC=NC2=C1N=CN2[C@@H]1O[C@H](COP(=O)([O-])OP(=O)([O-])[O-])[C@@H](O)[C@H]1O

The same reaction in each source database:
- VMH G1PAT: h + ADP + D-Glucose 1-phosphate => hydrogenphosphate + ADP alpha-D-glucoside(2-)
